enabled by MPS1 Scer
Organism: Saccharomyces cerevisiae S288C
Type: Gene Ontology causal activity model

Other statements:
- MPS1 (located in peroxisome) [direct assay: PMID 36164978]

Gene products: MPS1